Nle(1)-AngIV
Rattus norvegicus, Comparative Toxicogenomics Database, MeSH C118983

Interactions in context:
- Nle(1)-AngIV binds to and results in decreased activity of LNPEP protein (PMID 11730987)
